# grxA

Organism: Escherichia coli K-12 MG1655
Source: RegulonDB 14.5
Location: 890496-890753, reverse strand
Promoter sequences: the transcription start is the capital letter

Genes in order:
1. grxA (b0849): reduced glutaredoxin 1

Transcription units:
- grxA, from promoter grxAp, start -23 from grxA, sequence attaatgcaacaggttaaacctactttcagcgaatacattttagcgtgatcattacaggcAtaaatctatgaggagagaaa; activated by OxyR. Unrated evidence, PMID 9294462, 31992590, 31421411.
